Identification of Actively Translated mRNA Transcripts in a Rat Model of Early Stage Colon Carcinogenesis
PMC2783859

Automatic matches of the figure's words to Homo sapiens gene names (unchecked): FZD1, LDLR, PRKCA, PRKCD, PRKCE, PRKCH, DVL1, PRKCZ, MAPK9, MAPK10, RHOA, RACGAP1, PPP2R5C, CSNK1E, GSK3B, APC, MYC, CEND1, CCND3, FOSL1, JUN, PLAU
